Reaction: 2-Oxoglutarate + Nicotianamine <-> L-Glutamate + 3''-Deamino-3''-oxonicotianamine (SABIO-RK)